Lanosterol biosynthesis in Pneumocystis carinii

Class: Terpene metabolism

Sub-pathway: lanosterol from farnesyl diphosphate
Step 3 of 3: Lanosterol synthase, gene ERG7, UniProt Q96WJ0, EC 5.4.99.7
  (S)-2,3-epoxysqualene = lanosterol [RHEA:14621]
  Function: Catalyzes the cyclization of (S)-2,3 oxidosqualene to lanosterol, a reaction that forms the sterol nucleus.
